Operon: yccT
Species: Escherichia coli K-12 MG1655
Database: RegulonDB 14.5
Location: 1027111-1027773, reverse strand
Promoter sequences: the transcription start is the capital letter

Genes in order:
1. csgI (b0964): curli synthesis inhibitor

Transcription units:
- csgI, from promoter yccTp, start -64 from csgI, sequence aaccatgcagctaatacgaatgaatgagagcaaaagcgggaaatatgtctatatgttagtAagtatgattaaagaaaaatt; activated by CsgD, ppGpp. Weak evidence, PMID 21421764.
